LYS transport in Acinetobacter baumannii AYE
Subsystem of iCN718, a genome-scale metabolic model of Acinetobacter baumannii AYE. It holds 2 reactions and 5 genes.

- H+ [extracellular space] + L-Lysine [cytosol] <-> H+ [cytosol] + L-Lysine [extracellular space]. L lysine transport out via proton antiport reversible, encoded by ABAYE_RS01710 or ABAYE_RS11465 or ABAYE_RS13380 or ABAYE_RS06960.
- ATP C10H12N5O13P3 [cytosol] + H2O [cytosol] + L-Lysine [extracellular space] -> ADP C10H12N5O10P2 [cytosol] + H+ [cytosol] + L-Lysine [cytosol] + Phosphate [cytosol]. L-lysine transport via ABC system (EC 3.6.3.21), encoded by ABAYE_RS11415.

Genes: ABAYE_RS01710, ABAYE_RS11465, ABAYE_RS13380, ABAYE_RS06960, ABAYE_RS11415